Relations of Homo sapiens SLC35G6 in Comparative Toxicogenomics Database, through Pathway Commons

SLC35G6 is affected by Resveratrol [PMID 23557933]; benzo[a]pyrene [PMID 27901495]; bisphenol A [PMID 31601247]; cisplatin [PMID 27392435].